EC 1.1.1.205: IMP dehydrogenase (BRENDA) (part 7 of 15)

Protein in Mycobacterium tuberculosis: strains CDC1551 and H37Rv [Shu 2008]; studied in [Chen 2010, Singh 2017]; guaB (P9WKI7) [Makowska-Grzyska 2015b, Rostirolla 2014, Sahu 2018, Chacko 2018, Juvale 2019]
Reaction and mechanism in Mycobacterium tuberculosis: IMP + NAD+ + H2O = XMP + NADH + H+ (the enzymatic mechanism of IMPDH consists two steps, a dehydrogenase and a hydrolase reaction. Upon binding of IMP and NAD+ cofactor, a thioimidate enzyme-substrate adduct, E-XMP*, is formed via a covalent bond to the catalytic C341 with concurrent production of NADH. Hydride transfer occurs to the pro-S position with the cofactor in the anti-conformation. The cofactor is released and an active site mobile flap moves into the NAD+ site and facilitates E-XMP* hydrolysis with a conserved R443 acting as a general base. The enzyme has two distinct conformations, an open form for the dehydrogenase reaction and a closed form for E-XMP* hydrolysis) [Makowska-Grzyska 2015b]; IMP + NAD+ + H2O = XMP + NADH + H+ (a steady-state ordered Bi Bi kinetic mechanism in which IMP binds first followed by NAD+, and product release is ordered. Hydride transfer appears not to be rate-limiting. The pH-rate profile indicates one deprotonated group essential for catalysis) [Rostirolla 2014]
Natural substrates and products in Mycobacterium tuberculosis: IMP + NAD+ + H2O -> XMP + NADH + H+ [Makowska-Grzyska 2015b, Rostirolla 2014, Singh 2017, Sahu 2018, Chacko 2018, Juvale 2019]
Substrates and products in Mycobacterium tuberculosis: inosine 5'-phosphate + NAD+ + H2O -> xanthosine 5'-phosphate + NADH + H+ [Shu 2008]; inosine 5'-phosphate + NAD+ -> xanthosine 5'-phosphate + NADH + H+ [Chen 2010]; IMP + APAD+ + H2O -> XMP + APADH + H+ [Rostirolla 2014]
Cofactors in Mycobacterium tuberculosis: NAD+ [Shu 2008, Singh 2017, Sahu 2018, Chacko 2018, Juvale 2019]; NAD+ (comparison between the NAD+ binding-sites of human IMPDHs and Mycobacterium tuberculosis IMPDH) [Chen 2010]; NAD+ (dependent on, binding structure to CBS domain-deleted enzyme mutant of MtbIMPDH2DELTACBS) [Makowska-Grzyska 2015b]; 3-acetylpyridine adenine dinucleotide (the NAD+ analog 3-acetylpyridine adenine dinucleotide (APAD+) is a substrate for MtIMPDH and the dependence of velocity on increasing concentrations of APAD+ (Fig. 4B) also displayed substrate inhibition) [Rostirolla 2014]; NAD+ (groups with pK values of 7.5 and 9.0 are important for NAD+ binding) [Rostirolla 2014]
Metals and ions in Mycobacterium tuberculosis: K+ (required, activates, the enzyme contains one K+ per subunit) [Rostirolla 2014]; the enzyme activity is dependent on the presence of a monovalent cation, preferaby K+. Neither Na+ nor Li+, which have lower ionic radii than K+, activate the MtIMPDH. Divalent cations, such as Mg2+ and Ca2+, do not activate the enzyme even at 200 mM [Rostirolla 2014]
Inhibitors (-) in Mycobacterium tuberculosis: ribavirin monophosphate [Shu 2008]; 6-((E)-4-(4-(adenosin-50-yl)methyl-1H-1,2,3-triazol-1-yl)-3-methylbut-2-en-1-yl)-7-hydroxy-5-methoxy-4-methylisobenzofuran-1(3H)-one (uncompetitive versus IMP) [Chen 2010]; NAD+ [Chen 2010]; (2R)-2-phenyl-N-[2-(pyridin-4-yl)-1,3-benzoxazol-5-yl]propanamide [Makowska-Grzyska 2015b]; (2S)-2-(2,3-dichlorophenoxy)-N-[2-(pyridin-4-yl)-1,3-benzoxazol-5-yl]propanamide [Makowska-Grzyska 2015b, Chacko 2018]; (2S)-2-(2,3-dichlorophenoxy)-N-[2-(pyridin-4-yl)-1,3-benzoxazol-6-yl]propanamide [Makowska-Grzyska 2015b]; (2S)-2-(2,3-dimethoxyphenoxy)-N-[2-(pyridin-4-yl)-1,3-benzoxazol-5-yl]propanamide [Makowska-Grzyska 2015b]; (2S)-2-(2-chloro-3-nitrophenoxy)-N-[2-(pyridin-4-yl)-1,3-benzoxazol-5-yl]propanamide [Makowska-Grzyska 2015b]; (2S)-2-(2-chlorophenoxy)-N-[2-(pyridin-4-yl)-1,3-benzoxazol-5-yl]propanamide [Makowska-Grzyska 2015b]; 2-(2,4-dichlorophenoxy)-N-[2-(pyridin-2-yl)-1,3-benzoxazol-5-yl]propanamide [Makowska-Grzyska 2015b]; 2-(2-chlorophenoxy)-N-[2-(pyridin-4-yl)-1,3-benzoxazol-5-yl]propanamide [Makowska-Grzyska 2015b]; 2-(4-methoxyphenoxy)-N-[2-(pyridin-4-yl)-1,3-benzoxazol-5-yl]propanamide [Makowska-Grzyska 2015b, Chacko 2018]; 2-chloro-5-[[(2-[3-[(1Z)-N-hydroxyethanimidoyl]phenyl]propan-2-yl)carbamoyl]amino]-N,N-dimethylbenzamide [Makowska-Grzyska 2015b]; 2-chloro-5-[[(2-[3-[(1Z)-N-hydroxyethanimidoyl]phenyl]propan-2-yl)carbamoyl]amino]benzamide [Makowska-Grzyska 2015b]; 2-chloro-N,N-diethyl-5-[[(2-[3-[(1Z)-N-hydroxyethanimidoyl]phenyl]propan-2-yl)carbamoyl]amino]benzamide [Makowska-Grzyska 2015b]; 2-chloro-N,N-dimethyl-5-[([2-[3-(prop-1-en-2-yl)phenyl]propan-2-yl]carbamoyl)amino]benzamide (noncompetitive inhibitor, that has similar affinity to both E-IMP and E-XMP, enzyme binding structure analysis, overview) [Makowska-Grzyska 2015b]; 2-phenoxy-N-[2-(pyridin-4-yl)-1,3-benzoxazol-5-yl]propanamide [Makowska-Grzyska 2015b]; 5'-O-([1-[(2E)-4-(4-hydroxy-6-methoxy-7-methyl-3-oxo-1,3-dihydro-2-benzofuran-5-yl)-2-methylbut-2-en-1-yl]-1H-1,2,3-triazol-4-yl]methyl)adenosine (an uncompetitive inhibitor with a strong preference for the E-XMP reaction intermediate, enzyme binding structure analysis, overview) [Makowska-Grzyska 2015b]; IMPDH has multiple active site states that can be targeted for inhibitor design, and both the IMP/XMP and cofactor binding sites are exploited for that purpose, inhibitor screening of compounds with antitubercular activity, overview. Mechanism of MtbIMPDH2DELTACBS enzyme mutant inhibition [Makowska-Grzyska 2015b]
Inhibitors (-) in Mycobacterium tuberculosis: N-[4-chloro-3-(morpholine-4-carbonyl)phenyl]-N'-(2-[3-[(1Z)-N-hydroxyethanimidoyl]phenyl]propan-2-yl)urea [Makowska-Grzyska 2015b]; N2-(2,3-dichlorophenyl)-N-[2-(pyridin-4-yl)-1,3-benzoxazol-5-yl]-L-alaninamide (a competitive inhibitor versus NAD+, that has a strong preference for E-IMP, enzyme binding structure analysis, overview) [Makowska-Grzyska 2015b]; NAD+ (low substrate inhibition) [Makowska-Grzyska 2015b]; N~2~-(2,3-dichlorophenyl)-N-[2-(pyridin-4-yl)-1,3-benzoxazol-5-yl]alaninamide [Makowska-Grzyska 2015b]; APAD+ (substrate inhibition, uncompetitive substrate inhibition versus IMP) [Rostirolla 2014]; several inhibitors compete with the flap for the vacant NADH site, thus preventing the hydrolysis of E-XMP* reaction intermediate [Rostirolla 2014]; NAD+ (substrate inhibition) [Rostirolla 2014]; NADH (product inhibition, noncompetitive versus IMP, NAD+, and K+) [Rostirolla 2014]; XMP (product inhibition, competitive versus IMP, noncompetitive versus NAD+ and K+) [Rostirolla 2014]; cyclohexyl[4-(isoquinoline-5-sulfonyl)piperazin-1-yl]methanone (uncompetitive inhibition with respect to IMP and NAD+) [Singh 2017]; VCC234718 (uncompetitive inhibition with respect to IMP and NAD+) [Singh 2017]; 1-(4-bromophenyl)-2-[2-(1,3-thiazol-4-yl)-1H-benzimidazol-1-yl]ethan-1-one [Sahu 2018]; 1-[(4-methoxyphenyl)methyl]-5-[[(naphthalen-2-yl)oxy]methyl]-1H-1,2,3-triazole (52.4% inhibition at 0.05 mM) [Sahu 2018]; 2-(4-benzoylphenyl)-N-(1-oxo-1,3-dihydro-2-benzofuran-5-yl)propanamide (95.2% inhibition at 0.05 mM) [Sahu 2018]; 2-(4-fluoronaphthalen-1-yl)-N-(1-oxo-1,3-dihydro-2-benzofuran-5-yl)acetamide (99.9% inhibition at 0.05 mM) [Sahu 2018]; 2-chloro-N,N-dimethyl-5-[([2-[3-(prop-1-en-2-yl)phenyl]propan-2-yl]carbamoyl)amino]benzamide [Sahu 2018]; 2-[4-([1-[(2-fluorophenyl)methyl]-1H-1,2,3-triazol-5-yl]methoxy)phenyl]-5-methyl-1,3,4-oxadiazole (71% inhibition at 0.05 mM) [Sahu 2018]; 2-[4-([1-[(3-methoxyphenyl)methyl]-1H-1,2,3-triazol-5-yl]methoxy)phenyl]-5-methyl-1,3,4-oxadiazole (35% inhibition at 0.05 mM) [Sahu 2018]; 2-[4-([1-[([1,1'-biphenyl]-4-yl)methyl]-1H-1,2,3-triazol-5-yl]methoxy)phenyl]-5-methyl-1,3,4-oxadiazole (72.6% inhibition at 0.05 mM) [Sahu 2018]; 4-[(5-[[(naphthalen-1-yl)oxy]methyl]-1H-1,2,3-triazol-1-yl)methyl]benzonitrile (43.5% inhibition at 0.05 mM) [Sahu 2018]; Mycophenolic acid (complete inhibition at 0.01 mM, 83% inhibition at 0.05 mM) [Sahu 2018]; N2-(2,3-dichlorophenyl)-N-[2-(pyridin-4-yl)-1,3-benzoxazol-5-yl]-L-alaninamide [Sahu 2018]
Inhibitors (-) in Mycobacterium tuberculosis: (2S)-2-(2,3-dichloroanilino)-N-[2-(pyridin-4-yl)-1,3-benzoxazol-5-yl]propanamide (potent inhibitor) [Chacko 2018]; (2S)-2-(2,3-dichlorophenoxy)-N-[2-(2-hydroxyphenyl)-1,3-benzoxazol-5-yl]propanamide [Chacko 2018]; (2S)-2-(2,3-dichlorophenoxy)-N-[2-[4-(N'-hydroxycarbamimidoyl)phenyl]-1,3-benzoxazol-5-yl]propanamide [Chacko 2018]; (S)-2-(2,3-dichlorophenoxy)-N-(2-(2-methoxypyridin-4-yl)benzo-[d]oxazol-5-yl)propanamide [Chacko 2018]; (S)-2-(2,3-dichlorophenoxy)-N-(2-(2-oxo-1,2-dihydropyridin-4-yl)benzo[d]oxazol-5-yl)propanamide [Chacko 2018]; (S)-2-(2,3-dichlorophenoxy)-N-(2-(3-hydroxyphenyl)benzo[d]-oxazol-5-yl)propanamide [Chacko 2018]; (S)-2-(2,3-dichlorophenoxy)-N-(2-(4-(5-oxo-4,5-dihydro-1,2,4-oxadiazol-3-yl)phenyl)benzo-[d]oxazol-5-yl)propanamide [Chacko 2018]; (S)-2-(2,3-dichlorophenoxy)-N-(2-(4-(5-oxo-4,5-dihydro-1,3,4-oxadiazol-2-yl)phenyl)benzo[d]oxazol-5-yl)propanamide [Chacko 2018]; (S)-2-(2,3-dichlorophenoxy)-N-(2-(4-(hydrazinecarbonyl)phenyl)-benzo[d]oxazol-5-yl)propanamide [Chacko 2018]; (S)-2-(2,3-dichlorophenoxy)-N-(2-(4-(trifluoromethoxy)phenyl)-benzo[d]oxazol-5-yl)propanamide [Chacko 2018]; (S)-2-(2,3-dichlorophenoxy)-N-(2-(4-fluorophenyl)benzo[d]-oxazol-5-yl)propanamide [Chacko 2018]; (S)-2-(2,3-dichlorophenoxy)-N-(2-(4-hydroxyphenyl)benzo[d]-oxazol-5-yl)propanamide [Chacko 2018]; (S)-2-(2,3-dichlorophenoxy)-N-(2-(4-methoxyphenyl)benzo[d]-oxazol-5-yl)propanamide [Chacko 2018]; (S)-2-(2,3-dichlorophenoxy)-N-(2-(4-methoxyphenyl)benzo[d]-oxazol-5-yl)propanethioamide [Chacko 2018]; (S)-2-(2,3-dichlorophenoxy)-N-(2-(4-methoxyphenyl)imidazo-[1,2-a]pyridin-6-yl)propanamide [Chacko 2018]; (S)-2-(2,3-dichlorophenoxy)-N-(2-(6-methoxypyridin-3-yl)benzo-[d]oxazol-5-yl)propanamide [Chacko 2018]; (S)-2-(2,3-difluorophenoxy)-N-(2-(4-fluorophenyl)benzo[d]-oxazol-5-yl)propanamide [Chacko 2018]; (S)-2-(2,3-difluorophenoxy)-N-(2-(4-hydroxyphenyl)benzo[d]-oxazol-5-yl)propanamide [Chacko 2018]; (S)-2-(2,3-difluorophenoxy)-N-(2-(4-methoxyphenyl)benzo[d]-oxazol-5-yl)propanamide [Chacko 2018]; (S)-2-(2,3-difluorophenoxy)-N-(2-(6-methoxypyridin-3-yl)benzo-[d]oxazol-5-yl)propanamide [Chacko 2018]; (S)-2-(2,3-difluorophenoxy)-N-(2-(pyridin-4-yl)benzo[d]oxazol-5-yl)propanamide [Chacko 2018]; (S)-2-(2-(aminomethyl)phenoxy)-N-(2-(4-methoxyphenyl)benzo-[d]oxazol-5-yl)propanamide [Chacko 2018]; (S)-2-(2-(benzyloxy)phenoxy)-N-(2-(4-cyanophenyl)benzo[d]-oxazol-5-yl)propanamide [Chacko 2018]; (S)-2-(2-cyano-3-fluorophenoxy)-N-(2-(pyridin-4-yl)benzo[d]-oxazol-5-yl)propanamide [Chacko 2018]
Inhibitors (-) in Mycobacterium tuberculosis: (S)-2-(2-cyanophenoxy)-N-(2-(4-methoxyphenyl)benzo[d]-oxazol-5-yl)propanamide [Chacko 2018]; (S)-2-(2-cyanophenoxy)-N-(2-(pyridin-4-yl)benzo[d]oxazol-5-yl)-propanamide [Chacko 2018]; (S)-2-(3-(5-(2-(2,3-dichlorophenoxy)propanamido)benzo[d]-oxazol-2-yl)phenoxy)acetic acid [Chacko 2018]; (S)-2-(4-(5-(2-(2,3-dichlorophenoxy)propanamido)benzo[d]-oxazol-2-yl)phenoxy)acetic acid [Chacko 2018]; (S)-4-(5-(2-(2,3-dichlorophenoxy)propanamido)benzo[d]oxazol-2-yl)-N-hydroxybenzamide [Chacko 2018]; (S)-4-(5-(2-(2,3-dichlorophenoxy)propanamido)benzo[d]oxazol-2-yl)benzamide [Chacko 2018]; (S)-4-(5-(2-(2,3-dichlorophenoxy)propanamido)benzo[d]oxazol-2-yl)benzoic acid [Chacko 2018]; (S)-4-(5-(2-(2,3-dichlorophenoxy)propanamido)benzo[d]oxazol-2-yl)pyridine-1-oxide [Chacko 2018]; (S)-N-(2-(2,3-dichlorophenoxy)propyl)-2-(4-methoxyphenyl)-benzo[d]oxazol-5-amine [Chacko 2018]; (S)-N-(2-(4-(1H-tetrazol-5-yl)phenyl)benzo[d]oxazol-5-yl)-2-(2,3-dichlorophenoxy)propanamide [Chacko 2018]; (S)-N-(2-(4-(aminomethyl)phenyl)benzo[d]oxazol-5-yl)-2-(2,3-dichlorophenoxy)propanamide [Chacko 2018]; (S)-N-(2-(4-cyanophenyl)benzo[d]oxazol-5-yl)-2-((1-hydroxy-1,3-dihydrobenzo-[c][1,2]oxaborol-7-yl)oxy)propanamide [Chacko 2018]; (S)-N-(2-(4-cyanophenyl)benzo[d]oxazol-5-yl)-2-((2,3-dichlorophenyl)amino)propanamide [Chacko 2018]; (S)-N-(2-(4-cyanophenyl)benzo[d]oxazol-5-yl)-2-(2,3,4-trifluorophenoxy)propanamide [Chacko 2018]; (S)-N-(2-(4-cyanophenyl)benzo[d]oxazol-5-yl)-2-(2,3-dichlorophenoxy)propanamide [Chacko 2018]; (S)-N-(2-(4-cyanophenyl)benzo[d]oxazol-5-yl)-2-(2,3-difluorophenoxy)propanamide [Chacko 2018]; (S)-N-(2-(4-cyanophenyl)benzo[d]oxazol-5-yl)-2-(2-hydroxyphenoxy)propanamide [Chacko 2018]; ethyl (S)-2-(3-(5-(2-(2,3-dichlorophenoxy)propanamido)benzo-[d]oxazol-2-yl)phenoxy)acetate [Chacko 2018]; ethyl (S)-2-(4-(5-(2-(2,3-dichlorophenoxy)propanamido)benzo-[d]oxazol-2-yl)phenoxy)acetate [Chacko 2018]; methyl (S)-4-(5-(2-(2,3-Dichlorophenoxy)propanamido)benzo-[d]oxazol-2-yl)benzoate [Chacko 2018]; N-[2-(4-cyanophenyl)-1,3-benzoxazol-5-yl]-N2-(2,3-dichlorophenyl)-L-alaninamide [Chacko 2018]; N-[2-(4-cyanophenyl)-1,3-benzoxazol-5-yl]-N2-(2,3-difluorophenyl)-L-alaninamide [Chacko 2018]; prop-2-yn-1-yl (S)-2-(4-(5-(2-(2,3-dichlorophenoxy)-propanamido)benzo[d]oxa-zol-2-yl)phenoxy)acetate [Chacko 2018]; (2S)-2-(2,3-dichloroanilino)-N-[2-(pyridin-4-yl)-1,3-benzoxazol-5-yl]propanamide (Q67) [Juvale 2019]; 2-chloro-N,N-dimethyl-5-[([2-[3-(prop-1-en-2-yl)phenyl]propan-2-yl[carbamoyl)amino]benzamide (P41) [Juvale 2019]
Inhibitors (-) in Mycobacterium tuberculosis: 5'-O-([1-[(2E)-4-(4-hydroxy-6-methoxy-7-methyl-3-oxo-1,3-dihydro-2-benzofuran-5-yl)-2-methylbut-2-en-1-yl]-1H-1,2,3-triazol-4-yl[methyl)adenosine (MAD1, uncompetitive inhibitor) [Juvale 2019]; N-(2H-indazol-6-yl)-3,5-dimethyl-1H-pyrazole-4-sulfonamide (TBK6) [Juvale 2019]; N-[(1R)-1-[3-methoxy-4-(1,3-oxazol-5-yl)phenyl]ethyl[-N'-phenylurea (G36) [Juvale 2019]
Ki in Mycobacterium tuberculosis: 0.0015 mM for 6-((E)-4-(4-(adenosin-50-yl)methyl-1H-1,2,3-triazol-1-yl)-3-methylbut-2-en-1-yl)-7-hydroxy-5-methoxy-4-methylisobenzofuran-1(3H)-one (pH 8.0, 25°C) [Chen 2010]; 5 mM for NAD+ (pH 8.0, 25°C) [Chen 2010]; 0.000013 mM for 2-chloro-5-[[(2-[3-[(1Z)-N-hydroxyethanimidoyl]phenyl]propan-2-yl)carbamoyl]amino]-N,N-dimethylbenzamide (pH 8.0, 22°C) [Makowska-Grzyska 2015b]; 0.000014 mM for N2-(2,3-dichlorophenyl)-N-[2-(pyridin-4-yl)-1,3-benzoxazol-5-yl]-L-alaninamide (pH 8.0, 22°C) [Makowska-Grzyska 2015b]; 0.000017 mM for 2-chloro-N,N-dimethyl-5-[([2-[3-(prop-1-en-2-yl)phenyl]propan-2-yl]carbamoyl)amino]benzamide (pH 8.0, 22°C) [Makowska-Grzyska 2015b]; 0.000035 mM for 2-chloro-N,N-diethyl-5-[[(2-[3-[(1Z)-N-hydroxyethanimidoyl]phenyl]propan-2-yl)carbamoyl]amino]benzamide (pH 8.0, 22°C) [Makowska-Grzyska 2015b]; 0.000037 mM for N-[4-chloro-3-(morpholine-4-carbonyl)phenyl]-N'-(2-[3-[(1Z)-N-hydroxyethanimidoyl]phenyl]propan-2-yl)urea (pH 8.0, 22°C) [Makowska-Grzyska 2015b]; 0.00004 mM for (2S)-2-(2,3-dichlorophenoxy)-N-[2-(pyridin-4-yl)-1,3-benzoxazol-6-yl]propanamide (pH 8.0, 22°C) [Makowska-Grzyska 2015b]; 0.00004 mM for N~2~-(2,3-dichlorophenyl)-N-[2-(pyridin-4-yl)-1,3-benzoxazol-5-yl]alaninamide (pH 8.0, 22°C) [Makowska-Grzyska 2015b]; 0.000076 mM for (2S)-2-(2,3-dichlorophenoxy)-N-[2-(pyridin-4-yl)-1,3-benzoxazol-5-yl]propanamide (pH 8.0, 22°C) [Makowska-Grzyska 2015b]; 0.0001 mM for (2S)-2-(2-chlorophenoxy)-N-[2-(pyridin-4-yl)-1,3-benzoxazol-5-yl]propanamide (pH 8.0, 22°C) [Makowska-Grzyska 2015b]; 0.00013 mM for (2S)-2-(2-chloro-3-nitrophenoxy)-N-[2-(pyridin-4-yl)-1,3-benzoxazol-5-yl]propanamide (pH 8.0, 22°C) [Makowska-Grzyska 2015b]; 0.00015 mM for 2-(4-methoxyphenoxy)-N-[2-(pyridin-4-yl)-1,3-benzoxazol-5-yl]propanamide (pH 8.0, 22°C) [Makowska-Grzyska 2015b]; 0.000158 mM for 2-chloro-5-[[(2-[3-[(1Z)-N-hydroxyethanimidoyl]phenyl]propan-2-yl)carbamoyl]amino]benzamide (pH 8.0, 22°C) [Makowska-Grzyska 2015b]; 0.00024 mM for 2-(2-chlorophenoxy)-N-[2-(pyridin-4-yl)-1,3-benzoxazol-5-yl]propanamide (pH 8.0, 22°C) [Makowska-Grzyska 2015b]; 0.00044 mM for (2R)-2-phenyl-N-[2-(pyridin-4-yl)-1,3-benzoxazol-5-yl]propanamide (pH 8.0, 22°C) [Makowska-Grzyska 2015b]; 0.00062 mM for (2S)-2-(2,3-dimethoxyphenoxy)-N-[2-(pyridin-4-yl)-1,3-benzoxazol-5-yl]propanamide (pH 8.0, 22°C) [Makowska-Grzyska 2015b]; 0.00065 mM for 2-phenoxy-N-[2-(pyridin-4-yl)-1,3-benzoxazol-5-yl]propanamide (pH 8.0, 22°C) [Makowska-Grzyska 2015b]; 0.00158 mM for 5'-O-([1-[(2E)-4-(4-hydroxy-6-methoxy-7-methyl-3-oxo-1,3-dihydro-2-benzofuran-5-yl)-2-methylbut-2-en-1-yl]-1H-1,2,3-triazol-4-yl]methyl)adenosine (pH 8.0, 22°C) [Makowska-Grzyska 2015b]
Ki in Mycobacterium tuberculosis: 0.002 mM for 2-(2,4-dichlorophenoxy)-N-[2-(pyridin-2-yl)-1,3-benzoxazol-5-yl]propanamide (pH 8.0, 22°C) [Makowska-Grzyska 2015b]; 5 mM for NAD+ (recombinant wild-type enzyme, pH 8.0, 22°C) [Makowska-Grzyska 2015b]; 16 mM for NAD+ (recombinant MtbIMPDH2DELTACBS mutant enzyme, pH 8.0, 22°C) [Makowska-Grzyska 2015b]; inhibition kinetic analysis, detailed overview [Rostirolla 2014]; 6.3 mM for NAD+ (recombinant enzyme, pH 8.5, 37°C) [Rostirolla 2014]; 0.0001 mM for cyclohexyl[4-(isoquinoline-5-sulfonyl)piperazin-1-yl]methanone (pH and temperature not specified in the publication) [Singh 2017]; 0.0001 mM for VCC234718 (pH and temperature not specified in the publication) [Singh 2017]; 0.000014 mM for N2-(2,3-dichlorophenyl)-N-[2-(pyridin-4-yl)-1,3-benzoxazol-5-yl]-L-alaninamide (pH and temperature not specified in the publication) [Sahu 2018]; 0.000017 mM for 2-chloro-N,N-dimethyl-5-[([2-[3-(prop-1-en-2-yl)phenyl]propan-2-yl]carbamoyl)amino]benzamide (pH and temperature not specified in the publication) [Sahu 2018]; 0.0000023 mM for (S)-2-(2,3-dichlorophenoxy)-N-(2-(4-(5-oxo-4,5-dihydro-1,3,4-oxadiazol-2-yl)phenyl)benzo[d]oxazol-5-yl)propanamide (isoform IMPDH2, at pH 8.0 and 37°C) [Chacko 2018]; 0.0000043 mM for (S)-2-(2,3-dichlorophenoxy)-N-(2-(4-(trifluoromethoxy)phenyl)-benzo[d]oxazol-5-yl)propanamide (isoform IMPDH2, at pH 8.0 and 37°C) [Chacko 2018]; 0.0000066 mM for ethyl (S)-2-(4-(5-(2-(2,3-dichlorophenoxy)propanamido)benzo-[d]oxazol-2-yl)phenoxy)acetate (isoform IMPDH2, at pH 8.0 and 37°C) [Chacko 2018]; 0.0000069 mM for (S)-2-(2,3-dichlorophenoxy)-N-(2-(4-methoxyphenyl)benzo[d]-oxazol-5-yl)propanamide (isoform IMPDH2, at pH 8.0 and 37°C) [Chacko 2018]; 0.0000072 mM for (S)-N-(2-(4-cyanophenyl)benzo[d]oxazol-5-yl)-2-(2,3-difluorophenoxy)propanamide (isoform IMPDH2, at pH 8.0 and 37°C) [Chacko 2018]; 0.000009 mM for (S)-N-(2-(4-cyanophenyl)benzo[d]oxazol-5-yl)-2-((2,3-dichlorophenyl)amino)propanamide (isoform IMPDH2, at pH 8.0 and 37°C) [Chacko 2018]; 0.000012 mM for (S)-2-(2,3-dichlorophenoxy)-N-(2-(2-methoxypyridin-4-yl)benzo-[d]oxazol-5-yl)propanamide (isoform IMPDH2, at pH 8.0 and 37°C) [Chacko 2018]; 0.000012 mM for (S)-N-(2-(4-cyanophenyl)benzo[d]oxazol-5-yl)-2-(2,3-dichlorophenoxy)propanamide (isoform IMPDH2, at pH 8.0 and 37°C) [Chacko 2018]; 0.000012 mM for prop-2-yn-1-yl (S)-2-(4-(5-(2-(2,3-dichlorophenoxy)-propanamido)benzo[d]oxa-zol-2-yl)phenoxy)acetate (isoform IMPDH2, at pH 8.0 and 37°C) [Chacko 2018]; 0.000014 mM for (2S)-2-(2,3-dichloroanilino)-N-[2-(pyridin-4-yl)-1,3-benzoxazol-5-yl]propanamide (isoform IMPDH2, at pH 8.0 and 37°C) [Chacko 2018]
Ki in Mycobacterium tuberculosis: 0.000018 mM for (S)-2-(4-(5-(2-(2,3-dichlorophenoxy)propanamido)benzo[d]-oxazol-2-yl)phenoxy)acetic acid (isoform IMPDH2, at pH 8.0 and 37°C) [Chacko 2018]; 0.000018 mM for N-[2-(4-cyanophenyl)-1,3-benzoxazol-5-yl]-N2-(2,3-difluorophenyl)-L-alaninamide (isoform IMPDH2, at pH 8.0 and 37°C) [Chacko 2018]; 0.000019 mM for (S)-2-(2,3-difluorophenoxy)-N-(2-(4-methoxyphenyl)benzo[d]-oxazol-5-yl)propanamide (isoform IMPDH2, at pH 8.0 and 37°C) [Chacko 2018]; 0.00002 mM for (S)-2-(2,3-dichlorophenoxy)-N-(2-(6-methoxypyridin-3-yl)benzo-[d]oxazol-5-yl)propanamide (isoform IMPDH2, at pH 8.0 and 37°C) [Chacko 2018]; 0.000022 mM for (S)-N-(2-(4-cyanophenyl)benzo[d]oxazol-5-yl)-2-(2,3,4-trifluorophenoxy)propanamide (isoform IMPDH2, at pH 8.0 and 37°C) [Chacko 2018]; 0.000023 mM for (S)-2-(2-(aminomethyl)phenoxy)-N-(2-(4-methoxyphenyl)benzo-[d]oxazol-5-yl)propanamide (isoform IMPDH2, at pH 8.0 and 37°C) [Chacko 2018]; 0.000023 mM for ethyl (S)-2-(3-(5-(2-(2,3-dichlorophenoxy)propanamido)benzo-[d]oxazol-2-yl)phenoxy)acetate (isoform IMPDH2, at pH 8.0 and 37°C) [Chacko 2018]; 0.000027 mM for (S)-2-(2,3-dichlorophenoxy)-N-(2-(4-methoxyphenyl)benzo[d]-oxazol-5-yl)propanethioamide (isoform IMPDH2, at pH 8.0 and 37°C) [Chacko 2018]; 0.000033 mM for (S)-2-(2-cyanophenoxy)-N-(2-(4-methoxyphenyl)benzo[d]-oxazol-5-yl)propanamide (isoform IMPDH2, at pH 8.0 and 37°C) [Chacko 2018]; 0.000035 mM for (S)-2-(2,3-dichlorophenoxy)-N-(2-(4-fluorophenyl)benzo[d]-oxazol-5-yl)propanamide (isoform IMPDH2, at pH 8.0 and 37°C) [Chacko 2018]; 0.000036 mM for (S)-N-(2-(4-cyanophenyl)benzo[d]oxazol-5-yl)-2-(2-hydroxyphenoxy)propanamide (isoform IMPDH2, at pH 8.0 and 37°C) [Chacko 2018]; 0.000039 mM for (2S)-2-(2,3-dichlorophenoxy)-N-[2-[4-(N'-hydroxycarbamimidoyl)phenyl]-1,3-benzoxazol-5-yl]propanamide (isoform IMPDH2, at pH 8.0 and 37°C) [Chacko 2018]; 0.00004 mM for (S)-2-(2,3-difluorophenoxy)-N-(2-(4-fluorophenyl)benzo[d]-oxazol-5-yl)propanamide (isoform IMPDH2, at pH 8.0 and 37°C) [Chacko 2018]; 0.00004 mM for (S)-2-(2-cyano-3-fluorophenoxy)-N-(2-(pyridin-4-yl)benzo[d]-oxazol-5-yl)propanamide (isoform IMPDH2, at pH 8.0 and 37°C) [Chacko 2018]; 0.000042 mM for (S)-2-(2,3-difluorophenoxy)-N-(2-(6-methoxypyridin-3-yl)benzo-[d]oxazol-5-yl)propanamide (isoform IMPDH2, at pH 8.0 and 37°C) [Chacko 2018]; 0.000046 mM for (S)-2-(2,3-dichlorophenoxy)-N-(2-(4-(5-oxo-4,5-dihydro-1,2,4-oxadiazol-3-yl)phenyl)benzo-[d]oxazol-5-yl)propanamide (isoform IMPDH2, at pH 8.0 and 37°C) [Chacko 2018]
Ki in Mycobacterium tuberculosis: 0.000049 mM for (S)-2-(2,3-dichlorophenoxy)-N-(2-(4-(hydrazinecarbonyl)phenyl)-benzo[d]oxazol-5-yl)propanamide (isoform IMPDH2, at pH 8.0 and 37°C) [Chacko 2018]; 0.00005 mM for (S)-2-(2,3-dichlorophenoxy)-N-(2-(4-hydroxyphenyl)benzo[d]-oxazol-5-yl)propanamide (isoform IMPDH2, at pH 8.0 and 37°C) [Chacko 2018]; 0.000051 mM for (S)-N-(2-(4-(1H-tetrazol-5-yl)phenyl)benzo[d]oxazol-5-yl)-2-(2,3-dichlorophenoxy)propanamide (isoform IMPDH2, at pH 8.0 and 37°C) [Chacko 2018]; 0.000055 mM for (S)-2-(2,3-difluorophenoxy)-N-(2-(pyridin-4-yl)benzo[d]oxazol-5-yl)propanamide (isoform IMPDH2, at pH 8.0 and 37°C) [Chacko 2018]; 0.000055 mM for (S)-2-(3-(5-(2-(2,3-dichlorophenoxy)propanamido)benzo[d]-oxazol-2-yl)phenoxy)acetic acid (isoform IMPDH2, at pH 8.0 and 37°C) [Chacko 2018]; 0.000064 mM for (S)-4-(5-(2-(2,3-dichlorophenoxy)propanamido)benzo[d]oxazol-2-yl)benzamide (isoform IMPDH2, at pH 8.0 and 37°C) [Chacko 2018]; 0.00007 mM for (S)-4-(5-(2-(2,3-dichlorophenoxy)propanamido)benzo[d]oxazol-2-yl)pyridine-1-oxide (isoform IMPDH2, at pH 8.0 and 37°C) [Chacko 2018]; 0.000076 mM for (2S)-2-(2,3-dichlorophenoxy)-N-[2-(pyridin-4-yl)-1,3-benzoxazol-5-yl]propanamide (isoform IMPDH2, at pH 8.0 and 37°C) [Chacko 2018]; 0.000076 mM for (S)-2-(2-cyanophenoxy)-N-(2-(pyridin-4-yl)benzo[d]oxazol-5-yl)-propanamide (isoform IMPDH2, at pH 8.0 and 37°C) [Chacko 2018]; 0.000085 mM for (S)-2-(2,3-dichlorophenoxy)-N-(2-(3-hydroxyphenyl)benzo[d]-oxazol-5-yl)propanamide (isoform IMPDH2, at pH 8.0 and 37°C) [Chacko 2018]; 0.000096 mM for (2S)-2-(2,3-dichlorophenoxy)-N-[2-(2-hydroxyphenyl)-1,3-benzoxazol-5-yl]propanamide (isoform IMPDH2, at pH 8.0 and 37°C) [Chacko 2018]; 0.000096 mM for methyl (S)-4-(5-(2-(2,3-Dichlorophenoxy)propanamido)benzo-[d]oxazol-2-yl)benzoate (isoform IMPDH2, at pH 8.0 and 37°C) [Chacko 2018]; 0.0001 mM for N-[2-(4-cyanophenyl)-1,3-benzoxazol-5-yl]-N2-(2,3-dichlorophenyl)-L-alaninamide (isoform IMPDH2, at pH 8.0 and 37°C) [Chacko 2018]; 0.000121 mM for (S)-2-(2,3-difluorophenoxy)-N-(2-(4-hydroxyphenyl)benzo[d]-oxazol-5-yl)propanamide (isoform IMPDH2, at pH 8.0 and 37°C) [Chacko 2018]; 0.00015 mM for 2-(4-methoxyphenoxy)-N-[2-(pyridin-4-yl)-1,3-benzoxazol-5-yl]propanamide (isoform IMPDH2, at pH 8.0 and 37°C) [Chacko 2018]; 0.00016 mM for (S)-2-(2,3-dichlorophenoxy)-N-(2-(4-methoxyphenyl)imidazo-[1,2-a]pyridin-6-yl)propanamide (isoform IMPDH2, at pH 8.0 and 37°C) [Chacko 2018]; 0.00022 mM for (S)-2-(2,3-dichlorophenoxy)-N-(2-(2-oxo-1,2-dihydropyridin-4-yl)benzo[d]oxazol-5-yl)propanamide (isoform IMPDH2, at pH 8.0 and 37°C) [Chacko 2018]
Ki in Mycobacterium tuberculosis: 0.00024 mM for (S)-N-(2-(4-(aminomethyl)phenyl)benzo[d]oxazol-5-yl)-2-(2,3-dichlorophenoxy)propanamide (isoform IMPDH2, at pH 8.0 and 37°C) [Chacko 2018]; 0.00036 mM for (S)-4-(5-(2-(2,3-dichlorophenoxy)propanamido)benzo[d]oxazol-2-yl)benzoic acid (isoform IMPDH2, at pH 8.0 and 37°C) [Chacko 2018]; 0.00037 mM for (S)-N-(2-(4-cyanophenyl)benzo[d]oxazol-5-yl)-2-((1-hydroxy-1,3-dihydrobenzo-[c][1,2]oxaborol-7-yl)oxy)propanamide (isoform IMPDH2, at pH 8.0 and 37°C) [Chacko 2018]; 0.00043 mM for (S)-2-(2-(benzyloxy)phenoxy)-N-(2-(4-cyanophenyl)benzo[d]-oxazol-5-yl)propanamide (isoform IMPDH2, at pH 8.0 and 37°C) [Chacko 2018]; 0.00063 mM for (S)-4-(5-(2-(2,3-dichlorophenoxy)propanamido)benzo[d]oxazol-2-yl)-N-hydroxybenzamide (isoform IMPDH2, at pH 8.0 and 37°C) [Chacko 2018]; 0.00129 mM for (S)-N-(2-(2,3-dichlorophenoxy)propyl)-2-(4-methoxyphenyl)-benzo[d]oxazol-5-amine (isoform IMPDH2, at pH 8.0 and 37°C) [Chacko 2018]
IC50 in Mycobacterium tuberculosis: 0.00304 mM for 2-(4-fluoronaphthalen-1-yl)-N-(1-oxo-1,3-dihydro-2-benzofuran-5-yl)acetamide (pH and temperature not specified in the publication) [Sahu 2018]; 0.0062 mM for 2-(4-benzoylphenyl)-N-(1-oxo-1,3-dihydro-2-benzofuran-5-yl)propanamide (pH and temperature not specified in the publication) [Sahu 2018]; 0.0272 mM for Mycophenolic acid (pH and temperature not specified in the publication) [Sahu 2018]; 0.1747 mM for 4-[(5-[[(naphthalen-1-yl)oxy]methyl]-1H-1,2,3-triazol-1-yl)methyl]benzonitrile (pH and temperature not specified in the publication) [Sahu 2018]
KM in Mycobacterium tuberculosis: 0.078 mM for inosine 5'-phosphate (pH 8.0, 25°C) [Chen 2010]; 1.005 mM for NAD+ (pH 8.0, 25°C) [Chen 2010]; 0.041 mM for IMP (recombinant MtbIMPDH2DELTACBS mutant enzyme, pH 8.0, 22°C) [Makowska-Grzyska 2015b]; 0.078 mM for IMP (recombinant wild-type enzyme, pH 8.0, 22°C) [Makowska-Grzyska 2015b]; 0.58 mM for NAD+ (recombinant MtbIMPDH2DELTACBS mutant enzyme, pH 8.0, 22°C) [Makowska-Grzyska 2015b]; 1.005 mM for NAD+ (recombinant wild-type enzyme, pH 8.0, 22°C) [Makowska-Grzyska 2015b]; steady-state kinetics and kinetic analysis, detailed overview [Rostirolla 2014]; 0.887 mM for NAD+ (recombinant enzyme, pH 8.5, 37°C) [Rostirolla 2014]
kcat in Mycobacterium tuberculosis: 0.53 s-1 for inosine 5'-phosphate (pH 8.0, 25°C) [Chen 2010]; 0.53 s-1 for NAD+ (recombinant wild-type enzyme, pH 8.0, 22°C) [Makowska-Grzyska 2015b]; 0.53 s-1 for IMP (recombinant wild-type enzyme, pH 8.0, 22°C) [Makowska-Grzyska 2015b]; 0.57 s-1 for NAD+ (recombinant MtbIMPDH2DELTACBS mutant enzyme, pH 8.0, 22°C) [Makowska-Grzyska 2015b]; 0.57 s-1 for IMP (recombinant MtbIMPDH2DELTACBS mutant enzyme, pH 8.0, 22°C) [Makowska-Grzyska 2015b]; 3.1 s-1 for NAD+ (recombinant enzyme, pH 8.5, 37°C) [Rostirolla 2014]
Specific activity in Mycobacterium tuberculosis: 2 µmol/min/mg (purified recombinant enzyme, pH 8.5, 37°C) [Rostirolla 2014]
Function in Mycobacterium tuberculosis: determination of XMP and NAD+ substrate binding structures, overview. Active site structures of wild-type apo-enzyme and of CBS domain-deleted enzyme mutant MtbIMPDH2DELTACBS in apoform [Makowska-Grzyska 2015b]; physiological function (the enzyme IMPDH2 catalyzes the conversion of inosine 5'-monophosphate into xanthosine 5'-monophosphate with the concomitant reduction of NAD+ to NADH and controls flux into the guanine nucleotide pool) [Makowska-Grzyska 2015b]; malfunction (inhibition of IMPDH causes an overall reduction in guanine nucleotide pools and, as phosphoribosyl pyrophosphate (PRPP) synthetase and ribonucleotide reductase are allosterically regulated by these nucleotides, it may affect several metabolic pathways) [Rostirolla 2014]; malfunction (enzyme depletion is bactericidal in vitro and ex vivo) [Singh 2017]; physiological function (the enzyme is essential for Mycobacterium tuberculosis to establish an infection in mice) [Singh 2017]
Variants in Mycobacterium tuberculosis: deletion of IMPDH CBS domain of MtbIMPDH2, residues E126-R252 are replaced with a GG linker. The MtbIMPDH2DELTACBS mutant shows significantly improved solubility and crystallizability properties compared to the wild-type enzyme, with the steady state kinetic parameters comparable to those reported for the wild-type enzyme [Makowska-Grzyska 2015b]; Y487C (the mutant is not inhibited by VCC234718) [Singh 2017]
Subunits in Mycobacterium tuberculosis: MtIMPDH predominates as a tetramer [Rostirolla 2014]; tetramer (4 * 54775, mass spectrometry, x * 55000, recombinnat enzyme, SDS-PAGE, 4 * 54700, about, sequence calculation) [Rostirolla 2014]
Molecular weight in Mycobacterium tuberculosis: 54775 Da [Rostirolla 2014]; 220000 Da (about, molecular weight determination by cross-linking experiments and 12% SDS-PAGE analysis, since the enzyme elutes as different species depending on its concentration, indicating the presence of different aggregated forms) [Rostirolla 2014]
pH optimum in Mycobacterium tuberculosis: 8 (assay at) [Makowska-Grzyska 2015b]; 8-8.5 [Rostirolla 2014]
pH range in Mycobacterium tuberculosis: 7-10 (activity range, profile overview) [Rostirolla 2014]
Temperature optimum in Mycobacterium tuberculosis: 22 °C (assay at room temperature) [Makowska-Grzyska 2015b]; 37 °C (assay at) [Rostirolla 2014]
Crystal structure in Mycobacterium tuberculosis: modeling of complex with inhibitor 9-(5-O-[hydroxy[([hydroxy[2-(4-hydroxy-6-methoxy-7-methyl-3-oxo-1,3-dihydro-2-benzofuran-5-yl)ethoxy]phosphoryl]oxy)methyl]phosphoryl]-b-L-ribofuranosyl)-9H-purin-6-amine [Chen 2010]; purified recombinant MtbIMPDH2DELTACBS enzyme mutant in apofomr or complexed with IMP/NAD+, or with inhibitors MAD1/IMP, P41/IMP, or Q67/IMP, the crystallization conditions are for the apoform mutant 0.1 M sodium/potassium phosphate, pH 6.2, 25% 1,2-propandiol, 10% glycerol, 16°C, for the MAD1/IMP-enzyme mutant complex 0.1 M sodium/potassium phosphate, pH 6.2, 25% 1,2-propandiol, 10% glycerol, 16°C, for the P41/IMP-enzyme mutant complex 0.3 M magnesium formate, 0.1 M Tris, pH 8.5, 16°C, for the Q67/IMP-enzyme mutant complex 0.1 M sodium/potassium phosphate, pH 6.2, 25% 1,2-propandiol, 10% glycerol, 16°C, and for the NAD+/IMP-enzyme mutant complex 0.4 M magnesium formate, 0.1M Tris-HCl, pH 8.5, 20% sucrose, 16°C, crystals are soaked with 200 mM ligand solutions, X-ray diffraction structure determination and analysis at 1.60-2.00 A resolution. Analysis of the crystal structure of the enzyme mutant in complex with XMP and NAD+, detailed overview [Makowska-Grzyska 2015b]; hanging drop vapor diffusion method, using 100 mM sodium acetate, pH 5.5, 200 mM calcium chloride, and 8-14% (v/v) isopropanol [Singh 2017]
Cloning in Mycobacterium tuberculosis: expression in Escherichia coli [Chen 2010]; gene guaB2, recombinant expression of wild-type and mutant enzymes in Escherichia coli strain BL21(DE3) [Makowska-Grzyska 2015b]; gene guaB2, recombinant expression in Escherichia coli strain C41(DE3) [Rostirolla 2014]
Purification in Mycobacterium tuberculosis: recombinant wild-type and mutant enzymes from Escherichia coli strain Bl21(DE3) [Makowska-Grzyska 2015b]; recombinant soluble enzyme 1.7fold from Escherichia coli strain C41(DE3) by affinity chromatography and gel filtration [Rostirolla 2014]
Application in Mycobacterium tuberculosis: drug development (differences between the human and Mycobacterium tuberculosis IMPDHs in the region of binding of nucleotide inhibitors on the inosine 5'-phosphate binding site. These and other differences, may be exploited for the design of new inhibitors with selectivity against Mycobacterium tuberculosis IMPDH) [Shu 2008]; drug development (inosine 5'-monophosphate dehydrogenase 2 (IMPDH2) from Mycobacterium tuberculosis is an attractive drug target) [Makowska-Grzyska 2015b]; drug development (IMPDH from Mycobacterium tuberculosis (MtIMPDH) is a potential molecular target to inhibitor development) [Rostirolla 2014]
Names used in Mycobacterium tuberculosis: IMPDH [Shu 2008, Rostirolla 2014, Singh 2017, Juvale 2019]; inosine monophosphate dehydrogenase [Shu 2008, Singh 2017]; guaB2 [Chen 2010, Makowska-Grzyska 2015b, Rostirolla 2014, Singh 2017, Sahu 2018, Juvale 2019]; IMPDH2 [Makowska-Grzyska 2015b, Sahu 2018, Chacko 2018]; inosine 5-monophosphate dehydrogenase 2 [Makowska-Grzyska 2015b]; IMP dehydrogenase [Rostirolla 2014]; inosine 5'-monophosphate dehydrogenase [Rostirolla 2014, Sahu 2018, Juvale 2019]; Rv3411c [Rostirolla 2014]; inosine 5'-monophosphate dehydrogenase 2 [Chacko 2018]

References:
[Shu 2008] Shu, Q.; Nair, V. Inosine monophosphate dehydrogenase (IMPDH) as a target in drug discovery (2008), Med. Res. Rev., 28, 219-232.
[Chen 2010] Chen, L.; Wilson, D.J.; Xu, Y.; Aldrich, C.C.; Felczak, K.; Sham, Y.Y.; Pankiewicz, K.W. Triazole-linked inhibitors of inosine monophosphate dehydrogenase from human and Mycobacterium tuberculosis (2010), J. Med. Chem., 53, 4768-4778.
[Makowska-Grzyska 2015b] Makowska-Grzyska, M.; Kim, Y.; Gorla, S.K.; Wei, Y.; Mandapati, K.; Zhang, M.; Maltseva, N.; Modi, G.; Boshoff, H.I.; Gu, M.; Aldrich, C.; Cuny, G.D.; Hedstrom, L.; Joachimiak, A. Mycobacterium tuberculosis IMPDH in complexes with substrates, products and antitubercular compounds (2015), PLoS ONE, 10, e0138976.
[Rostirolla 2014] Rostirolla, D.; Milech De Assuncao, T.; Bizarro, C.; Basso, L.; Santos, D. Biochemical characterization of Mycobacterium tuberculosis IMP dehydrogenase: kinetic mechanism, metal activation and evidence of a cooperative system (2014), RSC Adv., 4, 26271-26287.
[Singh 2017] Singh, V.; Donini, S.; Pacitto, A.; Sala, C.; Hartkoorn, R.; Dhar, N.; Keri, G.; Ascher, D.; Mondesert, G.; Vocat, A.; Lupien, A.; Sommer, R.; Vermet, H.; Lagrange, S.; Buechler, J.; Warner, D.; McKinney, J.; Pato, J.; Cole, S.; Blundell, T.; Rizzi, M. The inosine monophosphate dehydrogenase, GuaB2, is a vulnerable new bactericidal drug target for tuberculosis (2017), ACS Infect. Dis., 3, 5-17 .
[Sahu 2018] Sahu, N.U.; Singh, V.; Ferraris, D.M.; Rizzi, M.; Kharkar, P.S. Hit discovery of Mycobacterium tuberculosis inosine 5'-monophosphate dehydrogenase, GuaB2, inhibitors (2018), Bioorg. Med. Chem. Lett., 28, 1714-1718 .
[Chacko 2018] Chacko, S.; Boshoff, H.I.M.; Singh, V.; Ferraris, D.M.; Gollapalli, D.R.; Zhang, M.; Lawson, A.P.; Pepi, M.J.; Joachimiak, A.; Rizzi, M.; Mizrahi, V.; Cuny, G.D.; Hedstrom, L. Expanding benzoxazole-based inosine 5-monophosphate dehydrogenase (IMPDH) inhibitor structure-activity as potential antituberculosis agents (2018), J. Med. Chem., 61, 4739-4756 .
[Juvale 2019] Juvale, K.; Shaik, A.; Kirubakaran, S. Inhibitors of inosine 5'-monophosphate dehydrogenase as emerging new generation antimicrobial agents (2019), MedChemComm, 10, 1290-1301 .